NQO2 (Homo sapiens): relations recorded in HumanCyc
Pathway Commons derived these pairs by rule from the database's reactions. Any PMIDs belong to those reactions, and may not test the pair.

NQO2 catalyses a step that precedes the step catalysed by NMRK1 [PMID 15137942]; NMRK2 [PMID 15137942].
NQO2 controls consumption of 1-(beta-D-ribofuranosyl)-1,4-dihydronicotinamide [PMID 1351198, 8985016, 9367528, 10945627, 15350128, 15492766 and 3 more]; quinone [PMID 1351198, 8985016, 9367528, 10945627, 15350128, 15492766 and 3 more].
NQO2 controls production of N-ribosylnicotinamide [PMID 1351198, 8985016, 9367528, 10945627, 15350128, 15492766 and 3 more]; hydroquinone [PMID 1351198, 8985016, 9367528, 10945627, 15350128, 15492766 and 3 more].